Possible Homo sapiens genes, matched automatically to the figure's text: PDGFRA, RAC1, PTEN, CDC42, LPA, PDK1, TSC2, TSC1, GSK3B, BAD, MDM2, RICTOR, TTF1

Caption: Signal transduction via PI3K/Akt/mTOR pathway promoting brain cancer growth and survival. The phosphatidylinositol 3-kinase (PI3K) pathway (light blue) is activated by receptor tyrosine kinases (RTKs) or G-protein–coupled receptors (GPCRs) upon binding of growth factors (eg, PDGFRA, VEGF) or cytokines. This activation leads to the phosphorylation of phosphatidylinositol-4,5-bisphosphate (PIP₂, light green) to generate phosphatidylinositol-3,4,5-trisphosphate (PIP₃, dark green). PIP₃ recruits pleckstrin homology (PH) domain-containing proteins, including Akt (red), to the membrane, triggering downstream signaling cascades. Akt phosphorylates multiple targets to regulate key oncogenic processes such as transcription, cell cycle progression, metabolism, and apoptosis. Downstream, mTOR complex 1 (mTORC1, orange) promotes tumorigenesis by modulating autophagy, angiogenesis, and cellular de-differentiation. The tumor suppressor PTEN (purple) negatively regulates the pathway by dephosphorylating PIP₃ to PIP₂. Further regulation occurs through inhibition of tumor suppressor proteins, including p53 and the TSC complex (both shown in gray), contributing to uncontrolled cell growth and survival in brain tumors. (Created in BioRender. Dun, M. (2025) https://BioRender.com/fp6r4ob, adapted from4,12)
Paper: Beyond base camp: PI3K/mTOR inhibition for the treatment of pediatric high-grade gliomas. Ryan J Duchatel, et al. Neuro Oncol. 2025 Nov;27(11). PMC12908491, F1
Pathway figure: Signal transduction via PI3K/Akt/mTOR pathway promoting brain cancer growth and survival
